DNA cross-link repair 1A protein
KEGG ortholog K15340
Symbol: DCLRE1A, SNM1A, PSO2

[Functional classification]
  KEGG Orthology (KO) > Brite Hierarchies > Protein families: genetic information processing > DNA repair and recombination proteins
  DNA repair and recombination proteins > Eukaryotic type > Other factors with a suspected DNA repair function > Nucleases

[Genes in model organisms]
  Homo sapiens (human): DCLRE1A
  Mus musculus (house mouse): Dclre1a
  Drosophila melanogaster (fruit fly): Snm1
  Saccharomyces cerevisiae (budding yeast): PSO2
  Arabidopsis thaliana (thale cress): AT1G19025, AT2G45700, SNM1
  Rattus norvegicus (rat): Dclre1a
  Danio rerio (zebrafish): dclre1a
  Schizosaccharomyces pombe (fission yeast): pso2
  Oryza sativa japonica (Japanese rice): 4324849, 4335730, 4344459, 4347162

[References]
  Yan Y et al. The multifunctional SNM1 gene family: not just nucleases. Future Oncol 6:1015-29 (2010) doi:10.2217/fon.10.47
  Grossmann KF et al. Saccharomyces cerevisiae lacking Snm1, Rev3 or Rad51 have a normal S-phase but arrest permanently in G2 after cisplatin treatment. Mutat Res 461:1-13 (2000) doi:10.1016/S0921-8777(00)00035-5
